Text mining of the figure suggests these Mus musculus genes: oh, Cyp27a1, Ch25h

Caption: Oxysterols implicated in the cause of cancer and metabolism of 5,6-EC. Full stereochemistry is shown only for the initial sterol in the pathways. Systematic names given in parenthesis. Enzymes are indicated where known. Broken arrows indicate postulated pathway.
Paper: Cholesterolomics: An update. William J. Griffiths, et al. Anal Biochem. 2017 May 1;524:56-67. PMC5378159, F4
Pathway figure: Oxysterols implicated in the cause of cancer and metabolism of 5,6-EC
